juzentaihoto
Rattus norvegicus, Comparative Toxicogenomics Database, MeSH C063587

Interactions in context:
- juzentaihoto inhibits the reaction [Diethylnitrosamine results in increased expression of IL1B protein] (PMID 18785209)
- juzentaihoto inhibits the reaction [Diethylnitrosamine results in increased expression of IL6 protein] (PMID 18785209)
- juzentaihoto inhibits the reaction [Diethylnitrosamine results in increased expression of TNF protein] (PMID 18785209)
